Kathon 886
Mus musculus, Comparative Toxicogenomics Database, MeSH C037057

Kathon 886 results in increased expression of protein:
- Cxcl2, Il1a (PMID 23178550)
